Main factors that affect the bioavailability of nitric oxide
Facilitating Nitrite-Derived S-Nitrosothiol Formation in the Upper Gastrointestinal Tract in the Therapy of Cardiovascular Diseases. Mila Silva-Cunha, et al. Antioxidants (Basel). 2024 Jun;13(6). PMC11200996, F1

Main factors that affect the bioavailability of nitric oxide. The bioavailability of nitric oxide (NO) can be influenced by various factors that impact the activity of the standard NO synthesis pathway, carried out by nitric oxide synthases (NOSs). These factors include reduced levels of its substrate, arginine, or its cofactor tetrahydrobiopterin (BH4), and increased expression of arginase and levels of asymmetric dimethylarginine (ADMA), which competes with arginine for interaction with the enzyme [31,32,33,34,35]. Drugs that inhibit enzymes with nitrite reductase activity, such as xanthine oxidoreductase (XOR), can affect NO, as seen with febuxostat and allopurinol, which may inhibit nitrite-derived NO formation [36]. Elevated oxidative stress can deplete NO due to diffusion-limited NO reaction with superoxide producing peroxynitrite, thereby decreasing bioavailable NO levels. Chronic high blood pressure can lead to endothelial damage, and subsequently reduce NO production [37]. Similarly, other factors that diminish NO bioavailability may compromise physiological vasodilation and contribute to hypertension development. Bone morphogenetic protein receptor II (BMPRII) plays a role in endothelial cell survival and proliferation; reduced expression of this receptor has been linked to the development of endothelial dysfunction [31,32,33,34,35]. Factors that impair the enterosalivary nitrate cycle also decrease NO bioavailability, including ablation or dysfunction of salivary glands, which secrete nitrate into the oral cavity, and genetic disorders affecting the nitrate cotransporter in these glands (sialin) [38]. Reduced dietary intake of nitrate or nitrite, caused by decreased consumption of vegetables rich in these compounds, frequent use of mouthwash that reduces the commensal microbial population with nitrate reductase activity, and the use of proton pump inhibitors (PPIs), which attenuate non-enzymatic nitrite reduction to NO in the stomach, may reduce the NO bioavailability [39,40]. These mechanisms may compromise NO-mediated vasodilatory effects, increasing peripheral vascular resistance, and promote pro-atherosclerotic mechanisms that are associated with cardiovascular diseases. Parts of the figure were drawn using pictures from Servier Medical Art. Servier Medical Art by Servier is licensed under a Creative Commons Attribution 4.0 unported license

Text mining of the figure suggests these Homo sapiens genes: SLC17A5, WASH6P, WASHC1, XDH, BMP1, BMP2, BMP3, BMP4, BMP5, BMP6, BMP7, BMP8A, BMP8B, BMP10, BMP15, GDF1, GDF2, GDF3, GDF5, GDF6, GDF7, ABL2, RERE, BMPR2, NOS1, NOS2, NOS3
